2 2-hexadecanoyl-sn-glycero-3-phosphocholine = 1,2-dihexadecanoyl-sn-glycero-3-phosphocholine + sn-glycerol 3-phosphocholine
Rhea reaction RHEA:40907

Left side:
- 2 x 2-hexadecanoyl-sn-glycero-3-phosphocholine [2-palmitoyl-sn-glycero-3-phosphocholine]: CHEBI:76078; formula C24H50NO7P, charge 0; SMILES CCCCCCCCCCCCCCCC(=O)O[C@H](CO)COP(=O)([O-])OCC[N+](C)(C)C
Right side:
- 1,2-dihexadecanoyl-sn-glycero-3-phosphocholine: CHEBI:72999; formula C40H80NO8P, charge 0; SMILES CCCCCCCCCCCCCCCC(=O)OC[C@H](COP(=O)([O-])OCC[N+](C)(C)C)OC(=O)CCCCCCCCCCCCCCC
- sn-glycerol 3-phosphocholine [choline alfoscerate]: CHEBI:16870; formula C8H20NO6P, charge 0; SMILES C[N+](C)(C)CCOP(=O)([O-])OC[C@H](O)CO
Reaction SMILES (left to right): CCCCCCCCCCCCCCCC(=O)O[C@H](CO)COP(=O)([O-])OCC[N+](C)(C)C.CCCCCCCCCCCCCCCC(=O)O[C@H](CO)COP(=O)([O-])OCC[N+](C)(C)C>>CCCCCCCCCCCCCCCC(=O)OC[C@H](COP(=O)([O-])OCC[N+](C)(C)C)OC(=O)CCCCCCCCCCCCCCC.C[N+](C)(C)CCOP(=O)([O-])OC[C@H](O)CO
Status: approved, chemically balanced.
Specific form of: 2 a 2-acyl-sn-glycero-3-phosphocholine = sn-glycerol 3-phosphocholine + a 1,2-diacyl-sn-glycero-3-phosphocholine (RHEA:42364)

Enzymes curated in Swiss-Prot (3 proteins, 3 organisms):
- Rattus norvegicus (Rat): Aspg, 60 kDa lysophospholipase (O88202; physiological direction left-to-right; experimental; PMID:10320809)
- Homo sapiens (Human): ASPG, 60 kDa lysophospholipase (Q86U10; physiological direction left-to-right; by similarity)
- Mus musculus (Mouse): Aspg, 60 kDa lysophospholipase (A0JNU3; physiological direction left-to-right; by similarity)

Literature: PMID:10320809
